A KEGG ortholog group

Functional classification:
KEGG Orthology (KO) > Not Included in Pathway or Brite > Unclassified: metabolism > Secondary metabolism

This ortholog is antilisterial bacteriocin subtilosin biosynthesis protein AlbB.
KEGG ortholog K27613
Symbol: albB

Genes in model organisms:
Bacillus subtilis subsp. subtilis 168: albB

References:
Stein T et al. Subtilosin production by two Bacillus subtilis subspecies and variance of the sbo-alb cluster. Appl Environ Microbiol 70:2349-53 (2004) doi:10.1128/AEM.70.4.2349-2353.2004
Zheng G et al. Genes of the sbo-alb locus of Bacillus subtilis are required for production of the antilisterial bacteriocin subtilosin. J Bacteriol 181:7346-55 (1999) doi:10.1128/JB.181.23.7346-7355.1999
